AMP biosynthesis via de novo pathway in Verminephrobacter eiseniae (strain EF01-2)

Class: Purine metabolism

Sub-pathway: AMP from IMP
Step 1 of 2: Adenylosuccinate synthetase, gene purA (Veis_3162), UniProt A1WMN5, EC 6.3.4.4
  IMP + L-aspartate + GTP = N(6)-(1,2-dicarboxyethyl)-AMP + GDP + phosphate + 2 H(+) [RHEA:15753]
  Cofactors: Mg(2+)
  Location: Cytoplasm
  Function: Plays an important role in the de novo pathway of purine nucleotide biosynthesis. Catalyzes the first committed step in the biosynthesis of AMP from IMP.
  Evidence for the pathway: by sequence model
